THSD7A
Organism: Homo sapiens
Protein name: Thrombospondin type-1 domain-containing protein 7A

Ligands in cell-cell communication lists:
1. NTM (Neurotrimin): listed by Cellinker (via LIANA), NicheNet v2